Pathway figure: Increased IGFBP2 in trophoblast cell proliferation and recurrent spontaneous abortion development: A pilot study
Paper: Role of increased IGFBP2 in trophoblast cell proliferation and recurrent spontaneous abortion development: A pilot study. Li Ji, et al. Physiol Rep. 2024 Feb;12(3). PMC10843903, F6
Candidate Homo sapiens genes, from OCR of the figure and alias matching: EBP, EIF4E, TSC2, BCR, SYK, CD19, PTEN, RBL2, BAD

Caption: IGF–IGF‐1R–PI3K signaling pathway
